(4R)-hydroxysphinganine + eicosanoyl-CoA = N-eicosanoyl-(4R)-hydroxysphinganine + CoA + H(+)
Rhea reaction RHEA:65604

Left side:
- (4R)-hydroxysphinganine [phytosphingosine(1+)]: CHEBI:64124; formula C18H40NO3, charge 1; SMILES CCCCCCCCCCCCCC[C@@H](O)[C@@H](O)[C@@H]([NH3+])CO
- eicosanoyl-CoA [icosanoyl-CoA(4−)]: CHEBI:57380; formula C41H70N7O17P3S, charge -4; SMILES CCCCCCCCCCCCCCCCCCCC(=O)SCCNC(=O)CCNC(=O)[C@H](O)C(C)(C)COP(=O)([O-])OP(=O)([O-])OC[C@H]1O[C@@H](n2cnc3c(N)ncnc32)[C@H](O)[C@@H]1OP(=O)([O-])[O-]
Right side:
- N-eicosanoyl-(4R)-hydroxysphinganine [N-eicosanoyl-4-hydroxysphinganine]: CHEBI:67029; formula C38H77NO4, charge 0; SMILES CCCCCCCCCCCCCCCCCCCC(=O)N[C@@H](CO)[C@H](O)[C@H](O)CCCCCCCCCCCCCC
- CoA [coenzyme A(4−)]: CHEBI:57287; formula C21H32N7O16P3S, charge -4; SMILES CC(C)(COP(=O)([O-])OP(=O)([O-])OC[C@H]1O[C@@H](n2cnc3c(N)ncnc32)[C@H](O)[C@@H]1OP(=O)([O-])[O-])[C@@H](O)C(=O)NCCC(=O)NCCS
- H(+) [hydron]: CHEBI:15378; formula H, charge 1; SMILES [H+]
Reaction SMILES (left to right): CCCCCCCCCCCCCC[C@@H](O)[C@@H](O)[C@@H]([NH3+])CO.CCCCCCCCCCCCCCCCCCCC(=O)SCCNC(=O)CCNC(=O)[C@H](O)C(C)(C)COP(=O)([O-])OP(=O)([O-])OC[C@H]1O[C@@H](N2C=NC3=C2N=CN=C3N)[C@H](O)[C@@H]1OP(=O)([O-])[O-]>>CCCCCCCCCCCCCCCCCCCC(=O)N[C@@H](CO)[C@H](O)[C@H](O)CCCCCCCCCCCCCC.CC(C)(COP(=O)([O-])OP(=O)([O-])OC[C@H]1O[C@@H](N2C=NC3=C2N=CN=C3N)[C@H](O)[C@@H]1OP(=O)([O-])[O-])[C@@H](O)C(=O)NCCC(=O)NCCS.[H+]
Status: approved, chemically balanced.
Specific form of: (4R)-hydroxysphinganine + a fatty acyl-CoA = an N-acyl-(4R)-4-hydroxysphinganine + CoA + H(+) (RHEA:35651)

Enzymes curated in Swiss-Prot (1 proteins, 1 organisms):
- Arabidopsis thaliana (Mouse-ear cress): LOH3, Ceramide synthase 1 LOH3 (Q6NQI8; physiological direction left-to-right; experimental; PMID:21666002, PMID:21883234, PMID:26635357)

Literature: PMID:26635357
